TRNA modification in Geobacter sulfurreducens (strain ATCC 51573 / DSM 12127 / PCA)

Class: tRNA modification

Member: tRNA-cytidine(32) 2-sulfurtransferase, gene ttcA (GSU0127), UniProt Q74GW7, EC 2.8.1.-
  cytidine(32) in tRNA + S-sulfanyl-L-cysteinyl-[cysteine desulfurase] + AH2 + ATP => 2-thiocytidine(32) in tRNA + L-cysteinyl-[cysteine desulfurase] + A + AMP + diphosphate + H(+) [RHEA:57048]
  Cofactors: Mg(2+), [4Fe-4S] cluster
  Location: Cytoplasm
  Evidence for the pathway: by sequence model
